Pathway figure: Editorial: Regulatory Action of Calcium Channels in Pain Pathway
Paper: Editorial: Regulatory Action of Calcium Channels in Pain Pathway. Senthilkumar Rajagopal, et al. Front Cell Neurosci. 2021;15:701105. PMC8200623, F1

Caption: Regulatory action of volltage aged calcium channels in pain pathway.
